Enzyme: physarolisin
EC 3.4.21.103
Class: Hydrolases > Acting on peptide bonds (peptidases) > Serine endopeptidases
Also called: Dictyostelium discoideum aspartic proteinase; Dictyostelium discoideum aspartic proteinase E; Physarum flavicomum aspartic proteinase; Physarum polycephalum acid proteinase; Physarum aspartic proteinase; physaropepsin

Reaction:
* Milk clotting activity. Preferential cleavage of Gly8!Ser in B chain of insulin most rapidly, followed by Leu11!Val, Cys(SO3H)19!Gly and Phe24!Phe. No action on Ac-Phe-Tyr(I)2.

Comment:
* Belongs in peptidase family S53. From the slime mold Physarum polycephalum. Is not inhibited by pepstatin, but is blocked by methyl 2-diazoacetamidohexanoate. Closely similar enzymes are found in Dictyostelium discoideum and P. flavicomum. Formerly included in EC 3.4.23.6.

Orthologs:
* physarolisin (K20756)

History:
* EC 3.4.21.103 created 1992 as EC 3.4.23.27 (EC 3.4.23.6 created 1992 (EC 3.4.23.6 created 1961 as EC 3.4.4.17, transferred 1972 to EC 3.4.23.6, modified 1981 [EC 3.4.23.7, EC 3.4.23.8, EC 3.4.23.9, EC 3.4.23.10, EC 3.4.99.1, EC 3.4.99.15 and EC 3.4.99.25 all created 1972 and incorporated 1978], part incorporated 1992), transferred 2003 to EC 3.4.21.103

References:
* Henney HR and Tavana G. Purification and some properties of an intracellular acid (carboxyl) proteinase from differentiating haploid cells of Physarum flavicomum. Exp Mycol 6:161-170 (1982)
* Murakami-Murofushi K et al. A novel acid protease from haploid amoebae of Physarum polycephalum, and its changes during mating and subsequent differentiation into diploid plasmodia. Cell Struct Funct 9:311-315 (1984)
* North MJ and Whyte A. Purification and characterization of two acid proteinases from Dictyostelium discoideum. J Gen Microbiol 130:123-134 (1984)
* Wlodawer A et al. Structural and enzymatic properties of the sedolisin family of serine-carboxyl peptidases. Acta Biochim Pol 50:81-102 (2003) PMID:12673349
* Nishii W et al. Structural and enzymatic characterization of physarolisin (formerly physaropepsin) proves that it is a unique serine-carboxyl proteinase. Biochem Biophys Res Commun 301:1023-9 (2003) PMID:12589815
